RIOK1: pathway-derived functional interactions
Reactome functional interaction network. Organism: Homo sapiens.

RIOK1 is acted on by [activation, same complex, shared input] CSNK1D, CSNK1E.
RIOK1 is acted on by [activation] BUD23.
RIOK1 is acted on by [catalysis, same complex, shared input] NOB1.
RIOK1 is functionally linked, without direction, to [same complex] BYSL, FAU, LTV1, PNO1, RIOK2, RPP14, RPP21, RPP25, RPP30, RPP38, RPP40, RPS10, RPS11, RPS12, RPS13, RPS14, RPS15, RPS15A, RPS16, RPS17, RPS18, RPS19, RPS2, RPS20, RPS21, RPS23, RPS24, RPS25, RPS26, RPS27, RPS27A, RPS28, RPS29, RPS3, RPS3A, RPS4X, RPS4Y1, RPS5, RPS6, RPS7, RPS8, RPS9, RPSA, TSR1.
RIOK1 is functionally linked, without direction, to [shared input] RIOK3.